Relations of Homo sapiens BIRC8 in Comparative Toxicogenomics Database, through Pathway Commons

BIRC8 is affected by benzo[a]pyrene [PMID 27901495]; capsaicin [PMID 19502594]; doxorubicin [PMID 17521628]; fumonisin B1 [PMID 25800559]; paraquat [PMID 18836921]; valproic acid [PMID 29154799]; zoledronic acid [PMID 19036117].